Kinetic measurements of one enzymatic reaction
Homo sapiens: sterol O-acyltransferase (EC 2.3.1.26), SOAT1 (P35610). Source: Structural basis for catalysis and substrate specificity of human ACAT1 (PMID 32433614).
  - forward direction; rate law Michaelis-Menten; recombinant; 22 °C; concentration(Cholesterol) 0.012 M, concentration(Palmitoyl-CoA) 0 to 8e-05 M, Km(Palmitoyl-CoA) 2.11e-05 ± 4.3e-06 M, Vmax 1.447e-06 ± 1.05e-07 mol s^-1 g^-1, concentration(unknown compound) 0.06 mg/ml

Reaction: Palmitoyl-CoA + Cholesterol <-> Coenzyme A + Cholesteryl palmitate (SABIO-RK)